Reaction: malonyl-CoA + an anthocyanidin 3-O-beta-D-glucoside = Anthocyanidin 3-O-(6-O-malonyl-beta-D-glucoside) + CoA
Not balanced or not checked.

The same reaction in each source database:
- KEGG: Malonyl-CoA + Anthocyanidin 3-O-beta-D-glucoside <=> CoA + Anthocyanidin 3-O-(6-O-malonyl-beta-D-glucoside)

Names: malonyl-CoA:anthocyanidin-3-O-beta-D-glucoside 6''-O-malonyltransferase; anthocyanin 6''-O-malonyltransferase
EC numbers: 2.3.1.171 (anthocyanin 6''-O-malonyltransferase)
Source identifiers: KEGG R07255
MetaNetX MNXR149835
